3-(2-hydroxy-4-(1,1-dimethylheptyl)phenyl)-4-(3-hydroxypropyl)cyclohexanol
Canis lupus familiaris, Comparative Toxicogenomics Database, MeSH C054649

Interactions in context:
- 3-(2-hydroxy-4-(1,1-dimethylheptyl)phenyl)-4-(3-hydroxypropyl)cyclohexanol binds to and results in increased activity of CNR2 protein (PMID 21871882)
